Nfia (MGI:MGI:108056)
Organism: Mus musculus
Type: Gene Ontology causal activity model

Annotated activities:
- Nfia has DNA binding [PMID 12955085]
- Nfia has chromatin binding; occurs in cerebellar granule cell [PMID 23407945]
- Nfia acts causally upstream of or within ureter development [PMID 17530927]
- Nfia acts causally upstream of or within synapse maturation (occurs in cerebellar granule cell) [PMID 23407945]
- Nfia acts causally upstream of or within positive regulation of transcription by RNA polymerase II [PMID 9056636]
Other statements:
- Nfia (located in nucleus (part of liver)) [PMID 8306889]